Regulon: SAM regulon
Species: Bacillus clausii KSM-K16
Database: RegPrecise 3
Biological process: Methionine biosynthesis
Effector: S-adenosylmethionine
Regulator family: RF00162
Regulog: SAM - Bacillales
Regulator type: RNA regulatory element
Size: 18 genes in 8 operons
Method: comparative genomics reconstruction; positions are relative to the first gene's start codon

Regulated operons:
Operon metK
  Element: GCTTTTATCCAGAGA... at -284 (score 83.2)
  metK (ABC2878): S-adenosylmethionine synthetase (EC 2.5.1.6)
Operon metE
  Element: TCTTATAACGAGAAG... at -460 (score 85.3)
  metE (ABC1449): 5-methyltetrahydropteroyltriglutamate--homocysteine methyltransferase (EC 2.1.1.14)
Operon metN3-metP3-metQ3-acy
  Element: ATTCTTATTAAGAGG... at -249 (score 89.3)
  metN3 (ABC0552): Methionine ABC transporter ATP-binding protein
  metP3 (ABC0551): Methionine ABC transporter permease protein
  metQ3 (ABC0550): Methionine ABC transporter substrate-binding protein
  acy (ABC0549): N-acyl-L-amino acid amidohydrolase (EC 3.5.1.14)
Operon metN1-metP1-metQ1-PF00465
  Element: ACTTATCAAGAGCGA... at -182 (score 87.1)
  metN1 (ABC0876): Methionine ABC transporter ATP-binding protein
  metP1 (ABC0877): Methionine ABC transporter permease protein
  metQ1 (ABC0878): Methionine ABC transporter substrate-binding protein
  PF00465 (ABC0879): Predicted alcohol dehydrogenase, iron-type
Operon metN-metP-metQ
  Element: ATTCTTATCGAGAGA... at -170 (score 90.8)
  metN (ABC2985): Methionine ABC transporter ATP-binding protein
  metP (ABC2984): Methionine ABC transporter permease protein
  metQ (ABC2983): Methionine ABC transporter substrate-binding protein
Operon metI-metF-metH
  Element: TCTTATCAAGAGAAG... at -182 (score 87)
  metI (ABC1867): Cystathionine gamma-synthase (EC 2.5.1.48)
  metF (ABC1868): 5,10-methylenetetrahydrofolate reductase (EC 1.5.1.20) / Homolog of homocysteine-binding domain
  metH (ABC1869): 5-methyltetrahydrofolate--homocysteine methyltransferase (EC 2.1.1.13)
Operon metE2
  Element: TTTCTTATCCAGAGA... at -236 (score 87.2)
  metE2 (ABC1580): Putative methionine synthase II (cobalamin-independent)
Operon hom
  Element: ACTTATCAAGAGTGG... at -169 (score 88.6)
  hom (ABC1578): Homoserine dehydrogenase (EC 1.1.1.3)
